Organism: Homo sapiens

Subunits:
Transcriptional repressor CTCF (CTCF, UniProt P49711). Chromatin binding factor that binds to DNA sequence specific sites. Involved in transcriptional regulation by binding to chromatin insulators and preventing interaction between promoter and nearby enhancers and silencers. Acts as transcriptional repressor binding to promoters of vertebrate MYC gene and BAG1 gene. Also binds to the PLK and PIM1 promoters. Acts as a transcriptional activator of APP. Regulates APOA1/C3/A4/A5 gene cluster and controls MHC class II gene expression. Plays an essential role in oocyte and preimplantation embryo development by activating or repressing transcription. Seems to act as tumor suppressor. Plays a critical role in the epigenetic regulation. Participates in the allele-specific gene expression at the imprinted IGF2/H19 gene locus. On the maternal allele, binding within the H19 imprinting control region (ICR) mediates maternally inherited higher-order chromatin conformation to restrict enhancer access to IGF2. Plays a critical role in gene silencing over considerable distances in the genome. Preferentially interacts with unmethylated DNA, preventing spreading of CpG methylation and maintaining methylation-free zones. Inversely, binding to target sites is prevented by CpG methylation. Plays a important role in chromatin remodeling. Can dimerize when it is bound to different DNA sequences, mediating long-range chromatin looping. Mediates interchromosomal association between IGF2/H19 and WSB1/NF1 and may direct distant DNA segments to a common transcription factory. Causes local loss of histone acetylation and gain of histone methylation in the beta-globin locus, without affecting transcription. When bound to chromatin, it provides an anchor point for nucleosomes positioning. Seems to be essential for homologous X-chromosome pairing. May participate with Tsix in establishing a regulatable epigenetic switch for X chromosome inactivation. May play a role in preventing the propagation of stable methylation at the escape genes from X- inactivation. Involved in sister chromatid cohesion. Associates with both centromeres and chromosomal arms during metaphase and required for cohesin localization to CTCF sites. Regulates asynchronous replication of IGF2/H19.
Mothers against decapentaplegic homolog 3 (SMAD3, UniProt P84022). Receptor-regulated SMAD (R-SMAD) that is an intracellular signal transducer and transcriptional modulator activated by TGF-beta (transforming growth factor) and activin type 1 receptor kinases. Binds the TRE element in the promoter region of many genes that are regulated by TGF-beta and, on formation of the SMAD3/SMAD4 complex, activates transcription. Also can form a SMAD3/SMAD4/JUN/FOS complex at the AP-1/SMAD site to regulate TGF-beta-mediated transcription. Has an inhibitory effect on wound healing probably by modulating both growth and migration of primary keratinocytes and by altering the TGF-mediated chemotaxis of monocytes. This effect on wound healing appears to be hormone-sensitive. Regulator of chondrogenesis and osteogenesis and inhibits early healing of bone fractures. Positively regulates PDPK1 kinase activity by stimulating its dissociation from the 14-3-3 protein YWHAQ which acts as a negative regulator.
Mothers against decapentaplegic homolog 4 (SMAD4, UniProt Q13485). In muscle physiology, plays a central role in the balance between atrophy and hypertrophy. When recruited by MSTN, promotes atrophy response via phosphorylated SMAD2/4. MSTN decrease causes SMAD4 release and subsequent recruitment by the BMP pathway to promote hypertrophy via phosphorylated SMAD1/5/8. Acts synergistically with SMAD1 and YY1 in bone morphogenetic protein (BMP)-mediated cardiac-specific gene expression. Binds to SMAD binding elements (SBEs) (5'-GTCT/AGAC-3') within BMP response element (BMPRE) of cardiac activating regions (By similarity). Common SMAD (co-SMAD) is the coactivator and mediator of signal transduction by TGF-beta (transforming growth factor). Component of the heterotrimeric SMAD2/SMAD3-SMAD4 complex that forms in the nucleus and is required for the TGF-mediated signaling. Promotes binding of the SMAD2/SMAD4/FAST-1 complex to DNA and provides an activation function required for SMAD1 or SMAD2 to stimulate transcription. Component of the multimeric SMAD3/SMAD4/JUN/FOS complex which forms at the AP1 promoter site; required for synergistic transcriptional activity in response to TGF-beta. May act as a tumor suppressor. Positively regulates PDPK1 kinase activity by stimulating its dissociation from the 14-3-3 protein YWHAQ which acts as a negative regulator.

Enzyme or complex: SMAD3-SMAD4-CTCF protein-DNA complex